(Gal)1 (GalNAc)1 (GlcNAc)1 (Neu5Ac)1 (Ser/Thr)1
KEGG glycan G06030

[Properties]
Mass: 859.8 (Ser/Thr)
Composition: (Gal)1 (GalNAc)1 (GlcNAc)1 (Neu5Ac)1 (Ser/Thr)1

[Cross-references]
CCSD
GlyTouCan: G54121EO
JCGGDB: JCGG-STR012116
